succinate to cytochrome bo oxidase electron transfer

Organisms with evidence: Arabidopsis thaliana, Escherichia coli str. K-12 substr. MG1655, Saccharomyces cerevisiae, Homo sapiens, Escherichia coli K-12
Source: MetaCyc

Steps:
1. a ubiquinone [out] + succinate => an ubiquinol [out] + fumarate (EC 1.3.5.1; SUCCINATE-DEHYDROGENASE-UBIQUINONE-RXN)
   enzyme: succinate dehydrogenase [Arabidopsis thaliana], encoded by SDH1 (At5g66760) + SDH2 (At5g40650) + SDH3-1 (At5g09600) + SDH4 (At2g46505) + SDH5 (At1g47420) + SDH6 (At1g08480) + SDH7-2 (At3g47833) + SDH8 (At2g46390); activated by an ubiquinol, ATP; inhibited by thenoyl trifluoro acetone, oxaloacetate
   enzyme: succinate:quinone oxidoreductase [Escherichia coli], encoded by sdhD (b0722) + sdhC (b0721) + sdhB (b0724) + sdhA (b0723); cofactors: a [2Fe-2S] iron-sulfur cluster, a [3Fe-4S] iron-sulfur cluster, a [4Fe-4S] iron-sulfur cluster, protoheme; inhibited by malonate (competitive), carboxin, a 2-alkyl-dinitrophenol derivative (competitive), menaquinone-1 (competitive), pentachlorophenol (competitive); located in inner membrane (sensu Gram-negative Bacteria)
   enzyme: succinate dehydrogenase (ubiquinone) [Saccharomyces cerevisiae], encoded by SDH4 (YDR178W) + SDH3 (YKL141W) + SDH1 (YKL148C) + SDH2 (YLL041C)
   enzyme: succinate dehydrogenase, gene not recorded (protein succinate dehydrogenase subunit); inhibited by oxaloacetate (competitive), methylsuccinate (competitive), malonate (competitive), hydrogencarbonate (competitive), chlorosuccinate (competitive), glycolate (competitive), maleate (competitive), formate (competitive), acetoacetate (competitive), glyoxylate (competitive)
   enzyme: succinate-ubiquinone reductase [Homo sapiens], encoded by SDHB (P21912) + SDHA (P31040) + SDHD (O14521) + SDHC (Q99643)
2. oxygen + 5 H+ + 2 ubiquinol => 2 H2O + 2 ubiquinone + 5 H+ [out] (EC 7.1.1.3; RXN0-5268)
   enzyme: ubiquinol oxidase (H+-transporting) [Escherichia coli], encoded by cyoD (b0429) + cyoA (b0432) + cyoB (b0431) + cyoC (b0430); cofactors: heme o, Cu2+, protoheme; activated by a phospholipid; inhibited by nitric oxide, 2-n-heptyl-4-hydroxyquinoline-N-oxide, N,N-Dimethylformamide (noncompetitive), Co2+, N,N-dimethylacetamide (noncompetitive), Cd2+, piericidin A, Zn2+, azide, formamide (noncompetitive), hydroxylamine, potassium cyanide, hydrogen sulfide

Genes (21): SDH1, SDH2, SDH3-1, SDH4, SDH5, SDH6, SDH7-2, SDH8, sdhD, sdhC, sdhB, sdhA, SDH3, SDHB, SDHA, SDHD, SDHC, cyoD, cyoA, cyoB, cyoC

Identifier: PWY0-1329
Pathway class: Aerobic Respiration; Electron Transfer Chains
Expected taxonomic range: Bacteria
Key reactions: succinate:quinone oxidoreductase; cytochrome bo3 terminal oxidase
